Organism: Geobacter metallireducens (strain ATCC 53774 / DSM 7210 / GS-15)

Sub-pathway: sn-glycerol 3-phosphate from glycerol
Step 1 of 1: Glycerol kinase, gene glpK (Gmet_1676), UniProt Q39V17, EC 2.7.1.30
  glycerol + ATP = sn-glycerol 3-phosphate + ADP + H(+) [RHEA:21644]
  Regulation: Inhibited by fructose 1,6-bisphosphate (FBP).
  Function: Key enzyme in the regulation of glycerol uptake and metabolism. Catalyzes the phosphorylation of glycerol to yield sn-glycerol 3-phosphate.
  Evidence for the pathway: by sequence model

Pathway: glycerol degradation via glycerol kinase pathway (polyol metabolism) in Geobacter metallireducens (strain ATCC 53774 / DSM 7210 / GS-15).
